Biosynthesis of anachelin in Anabaena cylindrica PCC 7122

Organism: Anabaena cylindrica PCC 7122 (NCBI taxon 272123)
Biosynthetic class: NRPS, Type I; PKS
Locus: AP018166.1, positions 1611460-1657011
Annotation: completeness unknown, quality questionable.

Compounds
- anachelin: C34H47N6O13+, 747.3196 Da; SMILES C[C@@H](O)[C@H](NC(=O)CC(O)C(O)C1COC(C2=CC=CC=C2O)=N1)C(=O)N[C@H](CO)C(=O)N[C@@H](CO)C(=O)NC1CC2=CC(O)=C(O)C=C2[N+](C)(C)C1; bioactivity: siderophore; structure evidence: NMR [doi:10.1016/j.tet.2004.07.105]; database ids npatlas:NPA032797

Genes, in cluster order
- NIES19_13680 (BAY02129.1; 1159 aa, - strand): barbamide biosynthesis protein BarG. predicted role: biosynthetic; domain order Heterocyclization - AMP-binding - PCP
- NIES19_13690 (BAY02130.1; 499 aa, - strand): hypothetical protein. predicted role: biosynthetic, additional; domain order PP-binding
- NIES19_13700 (BAY02131.1; 440 aa, - strand): chorismate binding domain protein. predicted role: biosynthetic; domains SalSyn
- badA (NIES19_13710, BAY02132.1; 524 aa, - strand): benzoate-CoA ligase. predicted role: biosynthetic, additional; domain order AMP-binding
- NIES19_13720 (BAY02133.1; 81 aa, - strand): hypothetical protein. predicted role: biosynthetic, additional; domain order PP-binding
- NIES19_13730 (BAY02134.1; 53 aa, + strand): hypothetical protein
- NIES19_13740 (BAY02135.1; 1501 aa, + strand): putative beta-ketoacyl synthase. predicted role: biosynthetic; domain order PKS_KS(Hybrid-KS) - PKS_AT - PKS_KR - PCP
- NIES19_13750 (BAY02136.1; 1414 aa, + strand): beta-ketoacyl synthase. predicted role: biosynthetic; domain order PKS_KS(Hybrid-KS) - PKS_AT - PKS_KR - PCP
- NIES19_13760 (BAY02137.1; 2671 aa, + strand): amino acid adenylation domain-containing protein. predicted role: biosynthetic; domain order Condensation_LCL - AMP-binding - PCP - Condensation_LCL - AMP-binding - PCP - Epimerization - TIGR01720 - NRPS-COM_Cterm
- NIES19_13770 (BAY02138.1; 1070 aa, + strand): peptide synthetase. predicted role: biosynthetic; domain order NRPS-COM_Nterm - Condensation_DCL - AMP-binding - PCP
- NIES19_13780 (BAY02139.1; 1519 aa, + strand): nonribosomal protein synthetase. predicted role: biosynthetic; domain order Condensation_LCL - AMP-binding - PCP - TD
- NIES19_13790 (BAY02140.1; 289 aa, + strand): hypothetical protein. predicted role: biosynthetic, additional
- NIES19_13800 (BAY02141.1; 462 aa, + strand): class III aminotransferase. predicted role: biosynthetic, additional; domain order Aminotran_3
- NIES19_13810 (BAY02142.1; 157 aa, + strand): hypothetical protein. predicted role: biosynthetic; domains FbnL
- NIES19_13820 (BAY02143.1; 195 aa, + strand): hypothetical protein. predicted role: biosynthetic; domains FbnM
- gadB (NIES19_13830, BAY02144.1; 460 aa, + strand): pyridoxal-dependent decarboxylase family protein. predicted role: biosynthetic, additional; domain order Beta_elim_lyase
- NIES19_13840 (BAY02145.1; 428 aa, - strand): hypothetical protein. predicted role: transport
- NIES19_13850 (BAY02146.1; 339 aa, - strand): hypothetical protein
- NIES19_13860 (BAY02147.1; 357 aa, - strand): ABC transporter, iron(III) dicitrate-binding protein. predicted role: transport
- NIES19_13870 (BAY02148.1; 887 aa, - strand): ferrichrome-iron receptor. predicted role: transport

References: PMID 25404466, doi:10.1016/j.tet.2004.07.105